3-carboxymethyl-3-hydroxy-acyl-[acp] dehydratase
EC 4.2.1.181
Class: Lyases > Carbon-oxygen lyases > Hydro-lyases
Systematic name: 3-carboxymethyl-3-hydroxy-acyl-[acyl-carrier protein] hydro-lyase
Also called: aprF (gene name); corF (gene name); curE (gene name); pedL (gene name); 3-carboxymethyl-3-hydroxy-acyl-[acyl-carrier protein] dehydratase

[Reaction]
- a 3-carboxymethyl-3-hydroxy-acyl-[acyl-carrier protein] = a 4-carboxy-3-alkylbut-2-enoyl-[acyl-carrier protein] + H2O

[Reactions in KEGG]
- 3-Carboxymethyl-3-hydroxy-acyl-[acp] <=> 4-Carboxy-3-alkylbut-2-enoyl-[acyl-carrier protein] + H2O (R13242)

[Substrates]
- 3-carboxymethyl-3-hydroxy-acyl-[acyl-carrier protein]

[Products]
- 4-carboxy-3-alkylbut-2-enoyl-[acyl-carrier protein]; H2O

[Comment]
- This family of enzymes participates in a process that introduces a methyl branch into nascent polyketide products. The process begins with EC 4.1.1.124, malonyl-[acp] decarboxylase, which converts the common extender unit malonyl-[acp] to acetyl-[acp]. The enzyme is a mutated form of a ketosynthase enzyme, in which a Cys residue in the active site is modified to a Ser residue, leaving the decarboxylase function intact, but nulifying the ability of the enzyme to form a carbon-carbon bond. Next, EC 2.3.3.22, 3-carboxymethyl-3-hydroxy-acyl-[acp] synthase, utilizes the acetyl group to introduce the branch at the beta position of 3-oxoacyl intermediates attached to a polyketide synthase, forming a 3-hydroxy-3-carboxymethyl intermediate. This is followed by dehydration catalysed by EC 4.2.1.181, 3-carboxymethyl-3-hydroxy-acyl-[acp] dehydratase (often referred to as an ECH1 domain), leaving a 3-carboxymethyl group and forming a double bond between the alpha and beta carbons. The process concludes with decarboxylation catalysed by EC 4.1.1.125, 4-carboxy-3-alkylbut-2-enoyl-[acp] decarboxylase (often referred to as an ECH2 domain), leaving a methyl branch at the beta carbon. The enzymes are usually encoded by a cluster of genes referred to as an "HMGS cassette", based on the similarity of the key enzyme to EC 2.3.3.10, hydroxymethylglutaryl-CoA synthase. cf. EC 4.2.1.18, methylglutaconyl-CoA hydratase.

[Orthologs]
- 3-carboxymethyl-3-hydroxy-acyl-[acp] dehydratase (pksH, curE, K15312)

[History]
- EC 4.2.1.181 created 2023

[References]
- Gu L et al. Metabolic coupling of dehydration and decarboxylation in the curacin A pathway: functional identification of a mechanistically diverse enzyme pair. J Am Chem Soc 128:9014-5 (2006) PMID:16834357
- Gu L et al. Metamorphic enzyme assembly in polyketide diversification. Nature 459:731-5 (2009) PMID:19494914
- Erol O et al. Biosynthesis of the myxobacterial antibiotic corallopyronin A. Chembiochem 11:1253-65 (2010) PMID:20503218
- Grindberg RV et al. Single cell genome amplification accelerates identification of the apratoxin biosynthetic pathway from a complex microbial assemblage. PLoS One 6:e18565 (2011) PMID:21533272
